Glucose
Mesocricetus auratus, Comparative Toxicogenomics Database, MeSH D005947

Glucose results in increased secretion of protein:
- INS (PMID 22664483)
- INS1 (PMID 9202216)

Interactions in context:
- [GIP protein co-treated with Glucose co-treated with 1-Methyl-3-isobutylxanthine] results in increased abundance of Cyclic AMP (PMID 9202216)
- [GIP protein co-treated with Glucose] results in increased abundance of Calcium (PMID 9202216)
- [Glucose co-treated with GIP protein] results in increased secretion of INS1 protein (PMID 9202216)
- triphenyltin chloride inhibits the reaction [[GIP protein co-treated with Glucose co-treated with 1-Methyl-3-isobutylxanthine] results in increased abundance of Cyclic AMP] (PMID 9202216)
- triphenyltin chloride inhibits the reaction [[GIP protein co-treated with Glucose] results in increased abundance of Calcium] (PMID 9202216)
- triphenyltin chloride inhibits the reaction [[Glucose co-treated with GIP protein] results in increased secretion of INS1 protein] (PMID 9202216)
- alpha-ketoisocaproic acid promotes the reaction [Glucose results in increased secretion of INS protein] (PMID 22664483)
- [Berberine co-treated with Glucose] results in increased secretion of INS protein (PMID 15066220)
- Dihydroxyacetone promotes the reaction [Glucose results in increased secretion of INS protein] (PMID 22664483)
- formycin promotes the reaction [Glucose results in increased secretion of INS protein] (PMID 22664483)
- Glyceraldehyde promotes the reaction [Glucose results in increased secretion of INS protein] (PMID 22664483)
- Potassium promotes the reaction [Glucose results in increased secretion of INS protein] (PMID 22664483)
- [repaglinide co-treated with Glucose] results in increased secretion of INS protein (PMID 15066220)
- Tolbutamide promotes the reaction [Glucose results in increased secretion of INS protein] (PMID 22664483)
- triphenyltin chloride inhibits the reaction [Dihydroxyacetone promotes the reaction [Glucose results in increased secretion of INS protein]] (PMID 22664483)
- triphenyltin chloride inhibits the reaction [formycin promotes the reaction [Glucose results in increased secretion of INS protein]] (PMID 22664483)
- triphenyltin chloride inhibits the reaction [Glucose results in increased secretion of INS protein] (PMID 22664483)
- triphenyltin chloride inhibits the reaction [Glyceraldehyde promotes the reaction [Glucose results in increased secretion of INS protein]] (PMID 22664483)
- triphenyltin chloride promotes the reaction [Potassium promotes the reaction [Glucose results in increased secretion of INS protein]] (PMID 22664483)
- triphenyltin chloride promotes the reaction [Tolbutamide promotes the reaction [Glucose results in increased secretion of INS protein]] (PMID 22664483)
- triphenyltin chloride inhibits the reaction [Glucose results in increased secretion of INS1 protein] (PMID 9202216)

Effects on cell and tissue processes:
- [lipopolysaccharide, E coli O55-B5 affects glucose metabolic process] which results in decreased abundance of Glucose, in Ovary (PMID 35878799)
- [lipopolysaccharide, E coli O55-B5 affects glucose metabolic process] which results in increased abundance of Glucose, in Serum (PMID 35878799)
- Melatonin inhibits the reaction [[lipopolysaccharide, E coli O55-B5 affects glucose metabolic process] which results in decreased abundance of Glucose], in Ovary (PMID 35878799)
- Melatonin inhibits the reaction [[lipopolysaccharide, E coli O55-B5 affects glucose metabolic process] which results in increased abundance of Glucose], in Serum (PMID 35878799)
